TSLIG1 (zinc finger and BTB domain containing 8 opposite strand)
Signalling relations curated in SPIKE. Organism: Homo sapiens.

- Interacts with: PRKCH (Y2H) [PMID 20936779]